Organism: Pelodictyon phaeoclathratiforme (strain DSM 5477 / BU-1)

Member: Glycerol-3-phosphate acyltransferase, gene plsY (Ppha_2816), UniProt B4SGX7, EC 2.3.1.275
  an acyl phosphate + sn-glycerol 3-phosphate = a 1-acyl-sn-glycero-3-phosphate + phosphate [RHEA:34075]
  Location: Cell inner membrane; Multi-pass membrane protein
  Function: Catalyzes the transfer of an acyl group from acyl-phosphate (acyl-PO(4)) to glycerol-3-phosphate (G3P) to form lysophosphatidic acid (LPA). This enzyme utilizes acyl-phosphate as fatty acyl donor, but not acyl-CoA or acyl-ACP.
  Evidence for the pathway: by sequence model

Pathway: phospholipid metabolism (lipid metabolism) in Pelodictyon phaeoclathratiforme (strain DSM 5477 / BU-1).
